Atherosclerosis, platelets and thrombosis in acute ischaemic heart disease.
Atherosclerosis, platelets and thrombosis in acute ischaemic heart disease. Lina Badimon, et al. Eur Heart J Acute Cardiovasc Care. 2012 Apr;1(1):60-74. PMC3760546, F4

Coagulation and fibrinolytic pathways.HMWK, high molecular weight kininogen; TF, tissue factor; TFPI, tissue factor pathway inhibitor; FPA, fibrinopeptide A; FPB, fibrinopeptide B; FDP, fibrin degradation products; t-PA, tissue plasminogen activator; u-PA, urokinase plasminogen activator; PAI-1, plaminogen activator inhibitor type-1.

Text mining of the figure suggests these Homo sapiens genes: TF, TFPI, PLG, F12
